A KEGG ortholog group

## Functional classification
KEGG Orthology (KO) > Not Included in Pathway or Brite > Unclassified: metabolism > Enzymes with EC numbers
Enzymes > 2. Transferases > 2.4  Glycosyltransferases > 2.4.2  Pentosyltransferases > 2.4.2.55  this ortholog

The ortholog described above: nicotinate D-ribonucleotide:phenol phospho-D-ribosyltransferase
KEGG ortholog K21299
Symbol: arsAB
EC: 2.4.2.55

## Cross-references
COG: COG2038

## References
Chan CH and Escalante-Semerena JC. ArsAB, a novel enzyme from Sporomusa ovata activates phenolic bases for adenosylcobamide biosynthesis. Mol Microbiol 81:952-67 (2011) doi:10.1111/j.1365-2958.2011.07741.x
